Organism: Homo sapiens

Regulation collected from pathway and interaction resources:
AR (Androgen receptor) regulates transcription of [this gene product] [HTRIdb; PMID 20610535]
E2F4 (Transcription factor E2F4) regulates transcription of [this gene product] [HTRIdb; PMID 17531812]
FOXP3 (Forkhead box protein P3) regulates transcription of [this gene product] [HTRIdb; PMID 20554955]

Intercellular roles and location: intracellular

Target: LRRC39
Identifier: Q96DD0
Protein name: Leucine-rich repeat-containing protein 39